Automatic matches of the figure's words to Homo sapiens gene names (unchecked): TNF, EGF, EGFR, IRS1, GAB1, PTEN, PDK1, TSC2, TSC1, RHEB

Caption: Diagram of the mTOR pathway. The double line at the top of the diagram represents the plasma membrane, and the single green lines are feedback paths. See text for explanation. Reproduced in modified form from Sulaimanov et al. under the terms of Creative Commons Attribution-NonCommercial 4.0 International Public License (available at Ref. ). Original creators of the figure and copyright holders: Nurgazy Sulaimanov, Martin Klose, Hauke Busch, and Melanie Boerries.
Paper: Stochastic models for objects and images in oncology and virology: application to PI3K-Akt-mTOR signaling and COVID-19 disease. Harrison H. Barrett, et al. J Med Imaging (Bellingham). 2021 Jan;8(Suppl 1):S16001. PMC7724953, F1
Pathway figure: MTOR pathway
